L-homocysteine biosynthesis in Coxiella burnetii (strain CbuK_Q154) (Coxiella burnetii (strain Q154))

Class: Amino-acid biosynthesis

Sub-pathway: L-homocysteine from S-adenosyl-L-homocysteine
Step 1 of 1: Adenosylhomocysteinase, gene ahcY (CbuK_2083), UniProt B6J6H1, EC 3.13.2.1
  S-adenosyl-L-homocysteine + H2O = L-homocysteine + adenosine [RHEA:21708]
  Cofactors: NAD(+)
  Location: Cytoplasm
  Evidence for the pathway: by sequence model
